Target: PTPN13
Organism: Homo sapiens
Identifier: Q12923
Protein name: Tyrosine-protein phosphatase non-receptor type 13

Regulation collected from pathway and interaction resources:
- CADM1 (Cell adhesion molecule 1) acts on PTPN13 [Cellinker; PMID 19561085]
- PKN2 (Serine/threonine-protein kinase N2) acts on PTPN13 [DOMINO, ELM, HPRD, IntAct, Lit-BM-17, PhosphoPoint, SPIKE; PMID 11356191]
- PRKACA (cAMP-dependent protein kinase catalytic subunit alpha) acts on PTPN13 [HPRD, PhosphoPoint; PMID 15371306]
- Signalling regulators without a cited paper, each inhibits PTPN13: IRF8 [Wang]
- Signalling regulators without a cited paper, each activates PTPN13: PTK2 [Wang]
- NFKB1 complex induces transcription of PTPN13 [ExTRI, TRRUST; PMID 11696979, 16306044]
- NFKB1 (Nuclear factor NF-kappa-B p105 subunit) induces transcription of PTPN13 [KEGG, RegNetwork, TRED, TRRUST, DoRothEA confidence A; PMID 11696979, 16306044]
- NFKB1+NFKB2 complex induces transcription of PTPN13 [ExTRI, TRRUST; PMID 11696979, 16306044]
- NFKB1+REL complex induces transcription of PTPN13 [ExTRI, TRRUST; PMID 11696979, 16306044]
- NFKB1+RELA complex induces transcription of PTPN13 [ExTRI, TRRUST; PMID 11696979, 16306044]
- NFKB1+RELB complex induces transcription of PTPN13 [ExTRI, TRRUST; PMID 11696979, 16306044]
- NFKB2 complex induces transcription of PTPN13 [ExTRI, TRRUST; PMID 11696979, 16306044]
- NFKB2+REL complex induces transcription of PTPN13 [ExTRI, TRRUST; PMID 11696979, 16306044]
- NFKB2+RELA complex induces transcription of PTPN13 [ExTRI, TRRUST; PMID 11696979, 16306044]
- NFKB2+RELB complex induces transcription of PTPN13 [ExTRI, TRRUST; PMID 11696979, 16306044]
- REL complex induces transcription of PTPN13 [ExTRI, TRRUST; PMID 11696979, 16306044]
- RELA complex induces transcription of PTPN13 [ExTRI, TRRUST; PMID 11696979, 16306044]
- RELA (Transcription factor p65) induces transcription of PTPN13 [KEGG, TRRUST, DoRothEA confidence A; PMID 11696979, 16306044]
- RELA+RELB complex induces transcription of PTPN13 [ExTRI, TRRUST; PMID 11696979, 16306044]
- RELB complex induces transcription of PTPN13 [ExTRI, TRRUST; PMID 11696979, 16306044]
- REL+RELA complex induces transcription of PTPN13 [ExTRI, TRRUST; PMID 11696979, 16306044]
- REL+RELB complex induces transcription of PTPN13 [ExTRI, TRRUST; PMID 11696979, 16306044]
- STAT3 (Signal transducer and activator of transcription 3) induces transcription of PTPN13 [ExTRI, IntAct, NTNU.Curated, TRRUST, DoRothEA confidence A; PMID 15870198, 24191246]
- TP53 (Cellular tumor antigen p53) induces transcription of PTPN13 [ExTRI, GEREDB, RegNetwork, TRED, TRRUST, DoRothEA confidence A; PMID 11696979, 12459463]
- AR (Androgen receptor) regulates transcription of PTPN13 [HTRIdb; PMID 20610535]
- CEBPB (CCAAT/enhancer-binding protein beta) induces transcription of PTPN13 [ExTRI, GEREDB, TRRUST, DoRothEA confidence D; PMID 11696979]
- ETV6 (Transcription factor ETV6) induces transcription of PTPN13 [ExTRI, NTNU.Curated; PMID 22262849]
- hsa-miR-194-5p targets the mRNA of PTPN13 [miRTarBase; PMID 20979124]
- hsa-miR-200c targets the mRNA of PTPN13 [miRDeathDB, miRTarBase, ncRDeathDB; PMID 20620960]
- hsa-miR-200c-5p targets the mRNA of PTPN13 [miRDeathDB, ncRDeathDB; PMID 20620960]
- hsa-miR-26a-5p targets the mRNA of PTPN13 [miRTarBase; PMID 27285768]
- Binding partners, no direction known: APC [HINT, HPRD; PMID 10951583, 17240990]; GRB2 [DOMINO, SPIKE; PMID 17474147]; PLEKHA1 [DOMINO, HPRD, SPIKE; PMID 14516276]; PLEKHA2 [DOMINO, SPIKE; PMID 14516276]; RAPGEF6 [ELM, HINT, HPRD, IntAct, LMPID, Lit-BM-17; PMID 12095257, 20430886, 14698303, 17240990, 20839809]; YWHAZ [HINT, HPRD; PMID 35271311, 36931259, 7536343]

Intercellular roles and location: adhesion, cell adhesion, intracellular, intracellular intercellular related, plasma membrane